A compound

Properties
- Formula: C12H20N2O2
- Exact mass: 224.1525
- Mol weight: 224.30

The compound described above: Aspergillic acid
KEGG compound C10571

Cross-references
- CAS: 490-02-8
- PubChem: 12754
- KNApSAcK: C00002316
- NIKKAJI: J12.576H
